Curated chemical-gene interactions, Comparative Toxicogenomics Database
Organism: organism not stated

The compound binds to protein:
- CYP2B6 (PMID 29723517)

Interactions in context:
- the compound inhibits the reaction [CYP2B6 protein results in increased chemical synthesis of hydroxybupropion] (PMID 29723517)
- the compound inhibits the reaction [CYP2B6 protein results in increased hydroxylation of Bupropion] (PMID 29723517)

Compound: terpinyl acetate (MeSH C019564)
